Lipoprotein biosynthesis (signal peptide cleavage) in Francisella tularensis subsp. tularensis (strain SCHU S4 / Schu 4)

Class: Protein modification

Member: Lipoprotein signal peptidase, gene lspA (FTT_0914c), UniProt Q5NGD1, EC 3.4.23.36
  Release of signal peptides from bacterial membrane prolipoproteins. Hydrolyzes -Xaa-Yaa-Zaa-|-(S,diacylglyceryl)Cys-, in which Xaa is hydrophobic (preferably Leu), and Yaa (Ala or Ser) and Zaa (Gly or Ala) have small, neutral side chains.
  Location: Cell inner membrane; Multi-pass membrane protein
  Function: This protein specifically catalyzes the removal of signal peptides from prolipoproteins.
  Evidence for the pathway: by sequence model
